Organism: Homo sapiens
Source: PhosphoSitePlus disease-associated sites

Proteins with increased modification (3):
- CHEK2 (checkpoint kinase 2): T68-p increased; PMID 15361851
- MET (MET proto-oncogene, receptor tyrosine kinase): Y1234-p increased; Y1003-p increased; Y1235-p increased; PMID 17062641
- STAT3 (signal transducer and activator of transcription 3): Y705-p increased; PMID 18939995

Proteins with decreased modification (1):
- YAP1 (Yes1 associated transcriptional regulator): S127-p decreased (Yap phosphorylation decreased in cisplatin resistant tumors (xenograft model).); PMID 26119935

Proteins with other changes (1):
- POU5F1 (POU class 5 homeobox 1): K156-m1 mutation of site; K156-ub mutation of site; K156-ac mutation of site; PMID 27369080

Disease: bladder cancer
